# Amikacin (USP/INN)
KEGG drug D02543

## Properties
  Formula: C22H43N5O13
  Exact mass: 585.2857
  Mol weight: 585.60

## Efficacy
  Antibacterial, Protein biosynthesis inhibitor

## Targets
  30S ribosomal subunit

## Pathways of the targets
  Ribosome (ko03010)

## Class
  Antibacterial
  DG01447  Aminoglycoside antibiotic

## Classification
  Anatomical Therapeutic Chemical (ATC) classification > D DERMATOLOGICALS > D06 ANTIBIOTICS AND CHEMOTHERAPEUTICS FOR DERMATOLOGICAL USE > D06A ANTIBIOTICS FOR TOPICAL USE > D06AX Other antibiotics for topical use > D06AX12 Amikacin
  Anatomical Therapeutic Chemical (ATC) classification > J ANTIINFECTIVES FOR SYSTEMIC USE > J01 ANTIBACTERIALS FOR SYSTEMIC USE > J01G AMINOGLYCOSIDE ANTIBACTERIALS > J01GB Other aminoglycosides > J01GB06 Amikacin
  Anatomical Therapeutic Chemical (ATC) classification > S SENSORY ORGANS > S01 OPHTHALMOLOGICALS > S01A ANTIINFECTIVES > S01AA Antibiotics > S01AA21 Amikacin
  Drug groups > Antibacterial > DG01447  Aminoglycoside antibiotic > DG00403  Amikacin
  Antimicrobials > Antibacterials > Protein biosynthesis inhibitor > Aminoglycoside

## Comment
  Same as: C06820
  ATC code: D06AX12 J01GB06 S01AA21
  Chemical structure group: DG00403
  Product (DG00403): D00865<JP/US>

## Cross-references
  CAS: 37517-28-5
  PubChem: 17396714
  ChEBI: 2637
  PDB-CCD: AKN[PDBj]
  LigandBox: D02543
  NIKKAJI: J19.345C
